tRNA (cytidine/uridine-2'-O-)-methyltransferase trmJ (trmJ, b2532, UniProt P0AE01); also called tRNA Cm32/Um32 methyltransferase

Organism: Escherichia coli K-12 MG1655
EC: 2.1.1.200
Location: Cytoplasm (Potential)
General function: Replication, recombination and repair
Specific function: Catalyzes the formation of 2'O-methylated cytidine (Cm32) or 2'O-methylated uridine (Um32) at position 32 in tRNA

Metabolites:
S-Adenosylhomocysteine

Gene Ontology:
Function: binding; catalytic activity; methyltransferase activity; nucleic acid binding; RNA binding; RNA methyltransferase activity; transferase activity; transferase activity, transferring one-carbon groups
Process: cellular macromolecule metabolic process; macromolecule metabolic process; metabolic process; RNA metabolic process; RNA processing

References:
PMID 9278503, PMID 16738553, PMID 16848900, PMID 9205837